A compound

[Properties]
Formula: C11H13NO4
Exact mass: 223.0845
Mol weight: 223.2252

[Classification]
Pesticides > Obsolete pesticides > Insecticides > Carbamate insecticide

Name of this compound: Dioxacarb
KEGG compound C18953

[Cross-references]
CAS: 6988-21-2
PubChem: 124489625
ChEBI: 82093
